Nocodazole (USAN/INN)
KEGG drug D05197

Properties
Formula: C14H11N3O3S
Exact mass: 301.0521
Mol weight: 301.32

Efficacy
Antineoplastic

Comment
Same as: C13719

Cross-references
CAS: 31430-18-9
PubChem: 47206916
ChEBI: 34892
PDB-CCD: NW6[PDBj] NZO[PDBj]
LigandBox: D05197
NIKKAJI: J20.370J
